Xs and Y of immune responses to viral vaccines
The Xs and Y of immune responses to viral vaccines. Sabra L. Klein, et al. Lancet Infect Dis. 2010 May;10(5):338-349. PMC6467501, Figure 1:

(A) Separate lists of genes for females and males are visualized with a Venn diagram illustrating unique and common genes expressed in women (pink) and men (blue) 3–10 days after YFV-17D vaccination. Ingenuity Pathways Analysis of innate immunity genes identified as being important predictors of adaptive responses to YFV-17D vaccination (adapted from and Supplemental document 2 from Gaucher et al. 2008) and the changes in expression specific to female (B) and male (C) study participants (2-way ANOVA with FDR p < 0.05). In the pathway analysis, node colors indicate fold change of gene expression (red = 2 to 18 fold upregulation; green = −1.2 to −2.3 downregulation; white = n.s. change from baseline) between Day 0 and 7 in women (n = 11) and men (n = 5). Illumina microarray data (GSE13699) were imported into Partek Genomics Suite and a 2-way ANOVA was conducted using time post-vaccination (i.e., Days 0, 3, 7, and 10) and sex (male and female) as the independent variables. Contrast analyses were conducted as described in the original paper (Gaucher et al. 2008) to compare gene expression values at 3, 7, and 10 days post-vaccination to Day 0 (i.e., pre-vaccination) values for females and males separately. Lists of genes were generated after establishing the False Discovery Rate p < 0.05 and using a fold-change cut off of ≥2. Analyses were conducted on the Montreal dataset; one woman was omitted because the overall gene expression Principle Component Analysis (PCA) revealed she was an outlier (YF019) and one man from Lausanne (YF10) was included in our analyses because the PCA analysis revealed that expression levels of genes from this man were similar to those from the 4 Montreal men.

Candidate Homo sapiens genes, from OCR of the figure and alias matching: XCL1, IL15, ISG15, CST3, HLA-A, CD44, TLR7, AIM2, IFI6, SRC, TRIM2, TRIM25, OAS2, ADA, MX1, ISG20, ATM, IVNS1ABP, SP140, IRF7, CREBZF
